# RSK
Organism: Homo sapiens
Source: kinase.com, subfamily

Members (4):
- RPS6KA1, RPS6KA2, RPS6KA3, RPS6KA6